Curated chemical-gene interactions, Comparative Toxicogenomics Database
Organism: Drosophila melanogaster

The compound analog results in increased activity of protein:
- Cat, Decay (PMID 23046978)

The compound analog results in increased expression of mRNA:
- Hsp22 (PMID 23046978)

Effects on cell and tissue processes:
- the compound analog results in decreased glutathione biosynthetic process (PMID 23046978)
- the compound analog results in increased reactive oxygen species metabolic process (PMID 23046978)
- the compound analog affects regulation of mitochondrial membrane potential (PMID 23046978)
- the compound analog results in increased superoxide dismutase activity (PMID 23046978)

Compound: Silicon Dioxide (MeSH D012822)
